1-deoxy-D-xylulose 5-phosphate biosynthesis in Laribacter hongkongensis (strain HLHK9)

Class: Metabolic intermediate biosynthesis

Sub-pathway: 1-deoxy-D-xylulose 5-phosphate from D-glyceraldehyde 3-phosphate and pyruvate
Step 1 of 1: 1-deoxy-D-xylulose-5-phosphate synthase, gene dxs (LHK_02324), UniProt C1DAW8, EC 2.2.1.7
  D-glyceraldehyde 3-phosphate + pyruvate + H(+) = 1-deoxy-D-xylulose 5-phosphate + CO2 [RHEA:12605]
  Cofactors: Mg(2+), thiamine diphosphate
  Function: Catalyzes the acyloin condensation reaction between C atoms 2 and 3 of pyruvate and glyceraldehyde 3-phosphate to yield 1-deoxy-D-xylulose-5-phosphate (DXP).
  Evidence for the pathway: by sequence model
